Organism: Mus musculus

Receptors in cell-cell communication lists:
Cd248 (Endosialin): listed by ConnectomeDB2025, LIANA mouse consensus; inferred from the human pair; PMID 28671670
Cd93 (Complement component C1q receptor): listed by ConnectomeDB2025, LIANA mouse consensus; inferred from the human pair; PMID 28671670, 28912033
Clec14a (C-type lectin domain family 14 member A): listed by ConnectomeDB2025, LIANA mouse consensus; PMID 28671670

Ligand: Mmrn2
Protein name: Multimerin-2